entinostat (part 1 of 13)
Homo sapiens, Comparative Toxicogenomics Database, MeSH C118739

Entinostat results in increased expression of mRNA:
- AAK1, AARS1, ABAT, ABCC6P1, ABCG1, ABHD3, ACAD11, ACADSB, ACOX1, ACOXL, ACP5, ACSL1, ACSM3, ACTL6B, ADAMTS17, ADCY2, ADCYAP1R1, ADGRA2, ADGRE2, ADGRG2, ADGRG6, ADORA2B, ADRA2A, AGMAT, AGPAT2, AHNAK2, AJAP1, AK4, AKAP1, ALDH1A3, ALDH1B1, ALDH1L2, ALKAL2, ALPK1, AMBP, ANG, ANK2, ANKEF1, ANKH, ANKLE1, ANO3, ANTXR1, ANXA2, ANXA2P2, ANXA4, ANXA9, AP1M2, AP1S3, APBB2, APELA, APH1B, APOBEC3B, APOE, ARHGAP42, ARHGAP9, ARHGEF3, ARL5B, ARRB1, ASAP3, ASNS, ASS1, ATF5, ATP1B2, ATP23, ATP2A3, ATP2C2, ATP8B1, ATP8B3, B3GNT7, BACE2, BAG2, BAMBI, BBS9, BCL11A, BDH1, BEND3, BEST2, BEX5, BICD1, BLVRB, BMP2, BMP5, BMP7, BMPER, BNC2, BRI3BP, BRINP1, BSPRY, C11orf87, C11orf96, C12orf56, C14orf132, C16orf89, C19orf33, C1orf94, C1QTNF2, C3, C3orf52, C6orf132, C8orf34, C8orf34-AS1, CA12, CA13, CACNA2D1, CALB1, CALCA, CARD19, CARS1, CASP8, CBLC, CBLN1, CBR3, CBS, CCDC13, CCDC140, CCDC69, CCL26, CCM2L, CCND1, CD109, CD19, CD24, CD44, CD58, CD9, CDA, CDC42EP5, CDCA7L, CDCP1, CDH1, CDH18, CDH3, CDH9, CDKL2, CDYL, CEBPB, CEBPZ, CEP85L, CFAP95, CFD, CGAS, CGNL1, CHAC1, CHAC2, CHCHD10, CHGA, CHODL, CHP2, CHRM3, CHRNA3 (PMID 26272509)
- CHRNB4, CHST15, CHST4, CHST9, CIMAP3, CITED2, CLDN1, CLDN23, CLDN6, CLDN7, CLIC4, CLIC6, CLU, CNMD, CNPY2, CNRIP1, CNTN1, COBL, COL13A1, COL14A1, COL1A1, COL1A2, COL21A1, COL5A3, COL6A1, COL6A3, COL8A2, COL9A3, COLEC12, COMTD1, CORO2A, CPEB1, CPNE4, CPT1A, CPXM2, CR1L, CR2, CRABP1, CRIP1, CRIPTO, CRLF1, CRYBG1, CRYGEP, CRYM, CST6, CTBP2, CTH, CTHRC1, CTSC, CTSV, CUZD1, CXCL12, CXCL5, CXXC5, CYB561, CYP1A1, CYP26A1, CYP2S1, CYP4X1, CYRIA, DACT1, DCAF4, DCC, DCLK1, DCXR, DEF6, DEGS1, DENND2C, DEPDC7, DEPTOR, DGKK, DHRS2, DHRS3, DHX58, DIAPH2, DLGAP1-AS2, DMXL1, DNAJB6, DNER, DNMT3B, DOCK2, DOCK5, DPEP3, DPP10-AS1, DPP4, DPPA2, DPPA5, DRAM1, DUSP10, DUSP5, EAF2, EARS2, EBI3, ECI2, ECRG4, EDN1, EDNRB, EEF1A2, EFNA1, EHD2, EIF2AK4, EIF4EBP1, ELAVL3, ELF3, ELF4, ELK3, ELL3, ELMOD1, ENTPD1, EOGT, EPB41L3, EPB41L4B, EPB41L5, EPCAM, EPHA1, EPHA7, EPHA8, EPHX3, EPOR, EPS8L2, ERBB3, ERFE, ERVH-1, ERVH-4, ERVH48-1, ERVH-6, ERVMER61-1, ESRG, ESRP1, ESRP2, ESYT3, ETNK1, ETNPPL, ETV4, EZR, F2RL1, F5, FA2H, FABP3, FAM110C, FAM114A1, FAM162A, FAM162B, FAM181B, FAM20A, FAM20C, FAM241A, FAM24B, FAM3B, FAM43A (PMID 26272509)
- FAM78A, FBLIM1, FBLL1, FBLN2, FBXL13, FBXL16, FBXL21P, FBXO2, FDXR, FERMT1, FGD5, FGF11, FGF18, FGF19, FGF2, FGF4, FGFBP3, FGFR1, FGFR3, FIBCD1, FKBP11, FKBP5, FLNB, FLT1, FNDC1, FOSL1, FOXD3, FOXH1, FOXJ1, FOXO1, FOXRED2, FRAT2, FTX, FUT4, FXYD5, FXYD7, FZD10, FZD7, GABBR2, GABRA5, GABRB3, GAD1, GADD45B, GAL, GALNT3, GALNT6, GAP43, GARIN5A, GATA2, GATA3, GBX2, GCHFR, GCLM, GDAP1L1, GDF15, GDPD2, GFPT2, GGT1, GJA3, GLB1L3, GLS2, GLT8D2, GNAS, GPD1L, GPHA2, GPM6A, GPM6B, GPR143, GPR160, GRB14, GREM1, GRIN2A, GRK6, GSE1, HACD1, HAND1, HAS3, HCK, HCN4, HCP5, HENMT1, HERC5, HERC6, HEY2, HHEX, HK1, HLA-DMA, HLA-DPB2, HMOX1, HMX2, HPDL, HPGD, HPS1, HRK, HS3ST5, HSD11B2, HSPA12A, HSPA12B, HSPA2, HSPA4L, HSPA9, HSPB8, HTR2C, HTR3A, ICAM1, ICAM3, ICAM4, ICMT-DT, IDH3A, IDO1, IFI30, IFITM1, IFITM3, IGF2BP1, IGFBP7, IGFBPL1, IL11, IL20RB, IL27RA, IL6R, INF2, INHBA, INHBE, INPP5D, IQGAP1, IRF2BPL, IRX1, IRX2, IRX3, IRX5, ISM1, ISOC2, ITGA1, ITGA9, ITIH5, ITM2A, ITPR1, ITPR3, JADE2, JAKMIP2-AS1, JARID2, JAZF1, JCAD, JDP2, KANK3, KBTBD8, KCNE3, KCNJ12, KCNK1, KCNK6 (PMID 26272509)
- KCNN2, KCTD12, KDR, KIAA0040, KIF1A, KISS1R, KIT, KITLG, KLF15, KLF4, KLF9, KLHDC7A, KLHL14, KLHL18, KLK10, KLK8, KLKB1, KLRG2, KREMEN1, KRT18, KRT7, KRT8, L1CAM, L1TD1, LACC1, LACTB, LAMC3, LAMP2, LARP4, LARP7, LAYN, LCK, LDHD, LDLRAP1, LGALS3, LGALS7B, LHFPL6, LHX4, LHX8, LIFR, LINC00173, LINC00458, LINC00491, LINC00545, LINC00698, LINC00992, LITAF, LMO7, LNX1, LPAR3, LPGAT1, LRRC17, LRRC8E, LRRFIP1, LRRK1, LRRN3, LY75, LYN, LYPD3, LYZL6, LZTS1, MACC1, MADCAM1, MAGI2, MAL2, MALAT1, MAOA, MAP3K21, MAP3K5, MAPK13, MARCHF3, MARVELD3, MATN2, MATN3, MATR3, MB, MBNL3, MBOAT1, MCC, MCOLN3, MCRIP2, MED14, MEDAG, MEGF10, MEOX1, METTL8, MGARP, MGST2, MICB, MID1IP1, MIR1915HG, MITF, MLKL, MLXIPL, MME, MMP25, MNS1, MOCOS, MRGPRF, MSX1, MSX2, MT1X, MTARC1, MTARC2, MTHFD1, MUC4, MYBPC2, MYCN, MYL10, MYLIP, MYO1D, MYOF, MYOZ3, MYZAP, N4BP2L1, N4BP3, XK, NACC2, NAGLU, NANOG, NANS, NCLN, NDUFAF7, NDUFC2-KCTD14, NEAT1, NECAB1, NEFL, NEFM, NEGR1, NFATC1, NFE2, NFIB, NGEF, NHLH2, NIBAN1, NLN, NMI, NMRK1, NMRK2, NOCT, NOP16, NOS1, NPFFR2, NPTX1, NPTX2, NQO1, NQO2, NR3C1, NRAV, NRK (PMID 26272509)
- NRP1, NRP2, NTF4, NWD2, OAT, ODAD3, OGDHL, OLFM1, OLFM3, OLFML2A, OLFML3, OMA1, ONECUT2, OPCML, OSBPL10, P2RX5, P3H2, P4HA2, PACSIN3, PAGE4, PAH, PAK6, PALM3, PAPLN, PAPPA, PAQR5, PARP12, PAX2, PAX3, PAX5, PCBD2, PCDH10, PCDH20, PCDH8, PCOLCE, PDE3A, PDE4A, PDE8A, PDGFA, PDIA5, PDLIM1, PDPN, PDYN, PER1, PFKP, PGCKA1, PGF, PGM1, PHC1, PHLDA1, PHLDA2, PID1, PIK3CB, PIK3R5, PIM1, PIM2, PIPOX, PKDCC, PLA2G12A, PLA2G2A, PLA2G3, PLA2G4A, PLA2G7, PLAAT3, PLAAT5, PLAC1, PLBD1, PLEKHA2, PLOD2, PLP2, PLPP2, PLPPR5, PLS1, PLS3, PLSCR1, PLTP, PMAIP1, PMEPA1, PMM2, PNPLA3, PODXL, POLR3G, POSTN, POU2F3, POU5F1, POU5F1B, POU5F1P3, POU5F1P4, PLPP1, PPARA, PPARGC1B, PPIC, PPL, PPM1H, PPM1J, PPM1K, PPP1R14A, PPP1R1B, PPP1R3B, PPP1R3D, PPP2R2C, PRDM14, PRKAG2-AS1, PRKCA, PRKCB, PRKCH, PRNP, PROCR, PRODH, PROSER2, PRR15, PRR16, PRRG1, PRRG4, PRRX1, PRSS12, PRSS8, PTCHD1, PWAR5, PWAR6, PXDC1, PYCARD, PYY, QNG1, RAB11FIP4, RAB17, RAB20, RAB29, RAB31, RAB37, RAB3A, RABGAP1L, RAC2, RAP1GAP2, RARB, RARRES2, RASEF, RASGEF1A, RASGRP2, RASL11B, RASL12, RASSF3, RBFOX3, RBM47, RBP7, RBPMS, RBPMS2, RET, RGL3, RGN (PMID 26272509)
- RGS5, RHBDL3, RHOF, RHOQ, RHPN2, RIMS3, RIPK4, RIPOR2, RNF144B, RNF150, RNF43, ROR1, RPL22L1, RPP25, RPRM, RPRML, RPS24, RRBP1, RTN4IP1, RTP1, RUNX1T1, RUNX3, S100A10, S100A4, S100A6, S1PR5, SAMHD1, SBF2, SC5D, SCARB1, SCG3, SCGB3A2, SCN4B, SCNN1A, SCNN1G, SEC24D, SEL1L3, SELENOP, SEMA3B, SEMA3E, SEMA6A, SEPTIN6, SERPINA5, SERPINB6, SERPINB9, SERPINE1, SEZ6, SFMBT2, SGK3, SH2B3, SH2D3A, SH3KBP1, SHB, SHE, SHFL, SKAP2, SLC10A4, SLC16A1, SLC16A1-AS1, SLC18A2, SLC18B1, SLC24A3, SLC25A12, SLC2A3, SLC35D3, SLC35G2, SLC38A5, SLC39A14, SLC3A2, SLC43A1, SLC44A3, SLC47A1, SLC4A11, SLC52A3, SLC7A10, SLC7A11, SLC7A3, SLC7A5, SLCO4A1, SLCO4C1, SLFN13, SLIT1, SMAD7, SMARCA2, SMIM24, SMIM3, SMIM43, SMOC2, SMPDL3B, SOAT1, SOCS1, SOCS2, SOX8, SP140L, SP5, SPAG1, SPINK2, SPMIP6, SPP1, SPTLC2, SREBF1, SRPX, SSTR2, STAR, STAT6, STC2, STEAP1, STEAP2, STEAP3, STRA6, SULT1A1, SULT1A2, SULT1C2, SUSD2, SUSD3, SVOPL, SYK, SYNGR1, SYNM, SYT2, TAC1, TACC1, TAFA2, TAFA4, TARS1, TC2N, TCF24, TCF7L1, TDRD12, TDRP, TENT5B, TES, TESC, TEX15, TFAP2A, TFAP2C, TFCP2L1, TFPI2, TGFB1I1, THBS2, THEMIS2, THRB, THSD4, THSD7A, TIMM44, TIMP4, TJP3, TLE2, TLL2, TMED5 (PMID 26272509)
- TMEFF2, TMEM125, TMEM144, TMEM200B, TMEM220, TMEM268, CDC50B, TMEM37, TMEM64, TMOD1, TMPRSS11E, TMPRSS2, TNFRSF10A, TNFRSF10C, TNFRSF11B, TNFRSF12A, TNFRSF8, TNFSF11, TNIK, TNMD, TNN, TNNC2, TOX, TPD52L1, TRABD2B, TRIB3, TRIM14, TRIM22, TRIM24, TRIM25, TRIM6, TRIM69, TRIML2, TRNP1, TRPC6, TRPS1, TSPO, TTC39A, TTC39B, TTYH2, TUBB2A, TUBB4A, TYMSOS, UBASH3B, UGP2, UGT8, UNC5B, USP25, USP28, USP32P2, USP43, USP9X, UTF1, VAMP8, VASH2, VAT1L, VENTX, VEPH1, VGLL3, VHRT, VRTN, VSIG10, VWA8, WFDC2, WIF1, WNT4, WNT8A, WWOX, XBP1, ZFP42, ZHX2, ZIC3, ZNF165, ZNF296, ZNF589, ZNF600, ZNF814, ZSCAN10, ZYG11A (PMID 26272509)
- A1BG, ABCA4, ABCB4, ABCC4, ABHD14B, ABHD15, ACTN1, ACVRL1, ADA, ADAM28, ADAMTS20, ADAMTSL1, ADAMTSL3, ADCK2, ADCY7, ADGRB2, ADGRE5, ADGRL1, ADSS1, AHNAK, AIF1, AK7, AKAP14, AKAP19, ALOX15B, ALOX5, ANGPTL4, ANKDD1A, ANKRD18A, ANKRD33B, ANKRD55, ANKRD6, ANO4, ANXA11, ANXA5, AOPEP, APCDD1, ARAP1, ARHGAP24, ARHGAP26, ARHGAP45, ARHGAP5-AS1, ARHGDIB, ARHGEF26, ARHGEF37, ARSI, ASB4, ASMTL, ASPHD1, ASPN, ATP10D, ATP2B1-AS1, ATP6AP1L, ATP6V1C2, ATP8B4, B2M, B3GNT9, BANK1, BATF3, BCAS4, BCOR, BEND4, BEND6, BIK, BIRC3, BMAL1, BMP8B, BTN3A2, C19orf84, C1orf105, C4orf33, C8orf88, CA4, CACNA1A, CACNA1G, CACNG8, CALCRL, CALN1, CAPG, CARD10, CAST, CAV2, CAVIN1, CCDC92, CCL2, CCR10, CD302, CD36, CD40, CD52, CD70, CD74, CD83, CDH6, CDKN1A, CDKN2B, CDKN3, CEACAM1, CENPBD1P, CEP126, CES1, CFAP251, CFAP44, CFAP52, CGREF1, CHRDL1, CHRNA9, CHRNB1, CHST2, CILP2, CIMAP1B, CLCNKB, CLDN10, CLDN11, CLEC11A, CLEC12A, CLEC2B, CLGN, CLIC3, CLMN, CLPB, CLUL1, CMTM5, CMTM8, CNFN, CNN1, COL11A1, COL11A2, COL16A1, COL22A1, COL5A1, COL9A2, COPZ2, COXFA4L3, CPEB3, CPM, CPNE2, CPPED1, CPS1, CPVL, CRACR2A, CREG1, CRTAC1, CRYAB, CRYBG2, CRYL1, CSAD, CSF2RA, CSRP1, CTBS (PMID 27188386)
- CTCFL, CTSB, CTSH, CTXN3, CUBN, CX3CR1, CXCL10, CYBRD1, CYP24A1, CYSTM1, DAAM2, DAZAP2, DCDC1, DCN, DDX60L, DENND1C, DGKE, DGKH, DIPK1A, DIRAS3, DISP1, DLGAP1-AS1, DLX4, DMC1, DMRT1, DNAI1, DNAJB12, DNASE1L3, DNASE2, DNM1, DNM3, DOCK6, DPT, DRC11, DRC12, DSG4, DUOX2, DUSP23, DUSP5P1, EBPL, ECE1, ECHDC2, EDA, EFHC2, EFHD1, EFR3A, EGF, EGFL7, EGFLAM, EHBP1L1, EHD4, ELAPOR1, ELL2, ELOVL2, EMILIN2, EML6, EMP1, EMP2, ENDOD1, ENO3, ENPP4, ENPP5, ENPP6, EPIST, EPYC, ERAP1, ERC1, ERICH1, ERVW-1, ESX1, EXPH5, F12, FAM111A, FAM149A, FAM163A, MIMS2, FAM43B, FAM50B, FARP2, FAS, FBLN5, FBXO16, FECH, FER1L4, FHL1, FHOD1, FKBP14, FKBP7, FKBP9, FLRT1, FMN1, FMO4, FMOD, FN1, FNDC3B, FNTB, FOXD1, FOXL2, FRAS1, FZD6, GABRB1, GABRB2, GABRD, GABRG3, GALK1, GALNT10, GALNT12, GALNT14, GALP, GAMT, GAS1RR, GAS2L1, GAS7, GATM, GBGT1, GBP3, GCA, GDPD5, GFRA3, GHDC, GHET1, GINM1, GIP, GJB2, GJD3, GLDN, GLIPR1, GLRX, GM2A, GMPPA, GMPR, GNG7, GNG8, GNGT1, GOLGA8H, GPATCH2, GPC3, GPR155, GPR157, GPR176, GPRC5A, GPSM3, GRAMD1C, GRAMD2A, GRAMD2B, GSN, GSTO2, GTSF1, GUCA1A, H2AJ (PMID 27188386)
- HACD4, HAGLR, HAPLN4, HCFC1R1, HCG4, HDAC1, HEBP1, HEXB, HFE, HGF, HIBADH, HLA-A, HLA-B, HLA-C, HLA-DMB, HLA-DOA, HLA-DPA1, HLA-DQB1, HLA-DRA, HLA-E, HLA-F, HLA-G, HMGCLL1, HMGCS2, HOGA1, HOOK1, HOTAIR, HOXB-AS3, HOXD1, HOXD11, HPCAL4, HS1BP3, HS6ST2, HSD17B6, HSD17B8, HSD3B1, HTATIP2, HTR7P1, HYAL1, ID3, IDH1-AS1, IFI6, IFNLR1, IGFL2, IKBIP, IL10RB, IL18R1, IL1A, IL2RB, IMPA2, IP6K3, IQCH, IQGAP2, IRAK4, ISG15, ISG20, ISLR, ISYNA1, ITGA11, ITPRIPL1, JAK3, JPH4, JUP, KANK2, KATNAL2, KCNC4, KCNJ4, KCNN4, KCNQ1, KCNS3, KCTD14, KCTD19, KCTD21, KIAA1755, KIF13B, KIF16B, KIF6, KIFC2, KIRREL1, KLHL5, KLK6, KNDC1, KRT17, KRT23, L3MBTL1, LAMC1, LAMP3, LEF1, LGALS1, LIMA1, LINC00305, LINC00537, LINC00605, LINC00626, LINC00663, LINC00960, LINC01018, LINC01234, LINC01305, LINC01503, LINC01549, LMF1, LONRF3, LOXL1, LOXL1-AS1, LOXL4, LPCAT2, LRAT, LRFN1, LRMDA, LRP2, LRRC8C, LTBP2, MANSC1, MAP3K6, MAP3K8, MAP4K1, MARCHF2, MARCHF9, MATK, MBD2, MCAM, ME1, MECOM, MEIOB, MEIOC, MELTF, MFAP3L, MFAP5, MGP, MIA, MICA, MIR31HG, MMP9, MORF4L2, MORN5, MSRB3, MST1, MST1L, MT1E, MT1F, MT1G, MT1H, MT1HL1, MT2A, MTMR11, MVB12A, MXRA7, MXRA8, MYH9 (PMID 27188386)
- MYL9, MYO10, MYO1C, MYO5B, NABP1, NAGS, NAV1, NAXE, NBL1, NCEH1, NCR3LG1, NEBL, NEDD9, NEFH, NEURL1B, NFATC2, NFE2L3, NFIC, NID1, NIPAL3, NKD2, NLGN2, NME8, NMNAT3, NMU, NNMT, NOD2, NOSTRIN, NOTCH2, NOTCH2NLA, NPL, NPTXR, NPY, NPY2R, NRGN, NRIP3, NRTN, NSUN7, NXPE3, OBSL1, ODAD1, OLFML1, OPTN, PACSIN1, PALLD, PATJ, PCNX2, PDE4DIP, PDGFRL, PDLIM4, PELO, PHLDB3, PIGH, PIK3AP1, PIK3CD, PIR, PKNOX2, PLAAT1, PLAU, PLAUR, PLCG2, PLD1, PLEKHA4, PLEKHB1, PLEKHG3, PLEKHG4, PLEKHH2, PLLP, PLPP3, PLXDC1, PMP2, PNPO, PON1, POPDC1, POPDC1-AS1, POPDC3, PPEF1, PPM1N, PPP1R13L, PPP1R3C, PPP4R4, PRAC1, PRAC2, PRELP, PREPL, PRKAA2, PRKCD, PRKCQ, PROK1, PROK2, PRPF40B, PRRT1, PRRT3, PRSS16, PRSS33, PSMB8, PSMB9, PSTPIP1, PTGES, PTGIS, PTGR2, PTGS1, PTPN3, PURPL, PYGL, PYROXD2, QPRT, RAB11FIP1, RAB23, RAB42, RASSF4, RBM11, RBM20, RCAN3, RCN3, RD3, RECK, REG4, RFPL1S, RGCC, RGL1, RHOH, RILP, RILPL2, RLN1, RLN2, RMST, RNF212, RNF213, RRAD, RRAGD, RRAS, RSPH1, RSPH9, RUBCNL, S100A13, S100A2, S100B, S100P, S1PR1, SAP30L-AS1, SBSPON, SCARA3, SCML1, SCN1A, SCN2B, SCPEP1, SCRN1, SEC23A, SECTM1 (PMID 27188386)
- SELENBP1, SELENOM, SEPTIN4, SERHL2, SERP1, SERPING1, SETD7, SEZ6L2, SFN, SFXN3, SGMS2, SGPP2, SH2D5, SH3BGR, SH3GL3, SHTN1, SIGIRR, SLC12A8, SLC13A4, SLC16A10, SLC16A3, SLC17A5, SLC19A3, SLC1A1, SLC22A16, SLC22A17, SLC25A30, SLC27A6, SLC2A12, SLC30A8, SLC35E4, SLC41A2, SLC43A3, SLC46A3, SLC66A3, SLC6A1, SLC8A2, SLC9A5, SLFN11, SLFN12, SLFN5, SMAGP, SMKR1, SMYD3, SNCA, SNORD123, SNTA1, SNX10, SOCS2-AS1, SP100, SPAG6, SPATA20, SPEG, SPMIP8, SPOCK1, SPON1, SPRYD7, SRBD1, SRPX2, SRXN1, SSC4D, ST7-AS1, STAT3, STC1, STEAP1B, STPG1, STYK1, SULT2B1, SVIL, SWAP70, SYNGR2, SYNGR3, SYNJ2, SYNPO, SYT7, SYT9, SYTL1, TAC3, TAGLN2, TANC1, TAP1, TAP2, TAPBPL, TBC1D8B, TBXA2R, TCEA3, TCEAL2, TCF21, TCIRG1, TDRD7, TENM4, TFEB, TGM2, THEM4, THPO, THY1, TIAM1, TIE1, TIFA, TIGD7, TIMP3, TINCR, TLCD2, TLCD4, TMCC3, TMEM130, TMEM139, TMEM161B, TMEM205, TMEM243, TMEM54, TMEM74B, TMEM92, TMIE, TNC, TNFAIP2, TIPE1, TNNC1, TNNI3, TNNT1, TOGARAM2, TOX2, TPCN1, TPTE2P6, TRADD, TRAM2, TRIM47, TRIM7, TRPA1, TRPM4, TSHZ2, TSPAN15, TSPAN4, TYROBP, UACA, UAP1L1, UBE2E2, UBE3D, USH1C, USP2, VAMP5, VCL, VDR, VSIG10L, WASIR2, WFDC1, WFDC21P, WFDC3, WIPF3, WLS (PMID 27188386)
- WNT2, WNT2B, XCL1, XG, XK, XRCC4, ZAP70, ZDBF2, ZFP64, ZMAT3, ZMYND10, ZMYND12, ZNF117, ZNF204P, ZNF217, ZNF233, ZNF396, ZNF404, ZNF503-AS1, ZNF582-DT (PMID 27188386)
- ADAM8, CMKLR1, CNN2, CREB5, ELFN2, EPHA2, FBXL8, FIBIN, GALNT15, GSDMB, PDK4, PRSS56, SDCBP2-AS1, SLC30A2, SNAI3 (PMID 32870474)
- ALB (PMID 25084468)
- ENO2 (PMID 22613180)
- MT3 (PMID 21170156)
- POTEM (PMID 33770205)
- TNFSF9 (PMID 19759901)

Entinostat results in decreased expression of mRNA:
- ABCA5, ACTA1, ACTA2, ACTC1, ADAM12, ADAMTS9, ADCY10P1, ADGRG1, ADGRL3, AFDN, AFDN-DT, AGO4, AHI1, AHSA2P, AJUBA, AKT3, ALDH1A2, ANKRD28, ANKRD37, ANKRD44, ANKS1B, ANTXR2, ANXA1, AP3M1, APBA2, APOLD1, ARHGAP29, ARHGAP5, ARK2C, ARL3, ARL4C, ARNT2, ARRDC4, ARSD, ARX, ASIC1, ASTN1, ASXL3, ATL1, ATOSB, ATP2B1-AS1, ATP6V0A2, ATP7A, B3GALNT1, B3GNT5, BAALC, BACE1, BAIAP2-DT, BAZ2B, BBIP1, BCHE, BCL2, BCL2L11, BCO1, BEND5, BEST4, BMPR1B, C12orf76, C14orf39, C1orf53, TSLIG2, C2orf68, C5, C5orf24, C6orf141, C8orf76, C9orf72, CADM4, CALML4, CAMK2N1, CAND1, CAP2, CAPN6, CAST, CASTOR3P, CBFB, CCDC121, CCDC136, CCDC177, CCDC50, CCDC80, CCDC92, CCKBR, CCNE2, CCNG2, CCNT2, CD99L2, CDC14A, CDH11, CDH2, CDH6, CDH8, CELF2, CENPV, CEP112, CEP120, CEP41, CEP70, CFAP91, CFLAR, CLEC18A, CLIP4, CNKSR2, CNOT3, COL11A1, COL2A1, COL9A1, COLGALT2, COX11, CREB5, CREBRF, CSRNP3, CTNNA2, CTNNBIP1, CTNND2, CUL3, CXCR4, CXXC4, CYFIP1, CYREN, DACH1, DAZL, DCLK2, DDAH2, DDIT4L, DENND1A, DENND1B, DENND2A, DIDO1, DIO3, DIPK1C, DIS3, DLK1, DLL1, DLX6, DMAC2L, DMRT3, DNAJC18, DOCK7, ECPAS, EFHB, EFNA5, EFNB2, EGF, EGR1, EGR3, EGR4, EIF3M, ELP4, EMSY (PMID 26272509)
- EMX2, ENPEP, EOLA2-DT, EPHA4, ERAP1, ERP27, ERP44, EYA4, F2RL2, FAM222A, FAM226B, FANK1, FAR2, FARP1, FAT3, FBLN7, FBN1, FBN2, FBXL14, FBXL17, FBXO9, FEZF2, FGF8, FGF9, FILIP1, FJX1, FLRT2, FOS, FOXG1, FRRS1L, FRY, FSTL1, FXR1, FZD2, FZD3, FZD5, FZD8, GAB1, GALC, GALP, GAS1, GASK1A, GDF10, GFRA1, GKAP1, GLCCI1, GLIS3, GLRB, GLUD2, GNG2, GOLGA1, GPATCH2, GPC3, GPC6, GPR161, GPR173, GRIA1, GRP, GSDME, GSEC, GSK3B, GUCY1B1, H2AC6, H2BC12, H2BC21, H2BC5, H2BW4P, HDAC9, HEG1, HEPH, HES5, HESX1, HEY1, HGSNAT, HHAT, HIVEP2, HIVEP3, HMGCLL1, HMGCS1, HOMEZ, HS3ST3B1, HTATIP2, IFT57, IGFBP3, IGFBP5, IGSF11, IKZF2, IL17RD, IL1RAPL1, ILDR2, INTS6-AS1, ITGAV, ITGB5, JAKMIP2, KANSL1-AS1, KAT2B, KAT7, KCNA1, KCNAB1, KCND2, KCNJ13, KCNK10, KCNT2, KDM6B, KIF15, KIRREL1, KIZ, KLF3-AS1, KLHDC8A, LCA5, LCTL, LEMD1, LGR5, LHX2, LIM2, LINC00515, LINC00648, LINC00663, LINC00965, LINC03124, LIX1, LMAN1, LMO3, LMO4, LNPK, LPCAT4, LPIN1, LRATD1, LRP2, LRRC3B, LRRC4, LRRC55, LRRC8B, LRRC8C, LSAMP, LSM8, MAB21L2, MACROD2, MACROH2A1, MACROH2A2, MAF, MAFB, MAGI3, MAILR, MAK, MAMDC2, MAML2, MAN2A2, MAP2K6, MAP3K20 (PMID 26272509)
- MAPK10, MBD5, MBNL2, MCUB, ME3, MECOM, MEIS1, MELTF-AS1, MEST, METRN, MEX3B, MFAP3L, MIAT, MIR124-2HG, MMAA, MMP16, MOB3B, MPPED2, MSL3, MSRB3, MTHFSD, MTUS1, MVB12B, MXD1, MXRA7, MYLK, MYLK-AS1, NAALAD2, NAB1, NADK2, NAIP, NALF1, NAV1, NBPF10, NBPF20, NCALD, NCOA7, NDP, NDUFB1, NEDD9, NELL2, NF1, NFATC4, NFRKB, NIFK-AS1, NIN, NKAIN3, NLGN1, NOG, NOVA1, NPAS4, NPY2R, NR2C1, NR2F1, NR2F1-AS1, NR2F2, NRCAM, NRG1, NRIP3, NSD2, NTN4, NUCB2, OGFOD1, OGG1, OPN3, ORM2, OTUD7B, PABPN1, PALLD, PAMR1, PARP8, PARVA, PAX6, PCDHA2, PCDHB10, PCDHB14, PCDHB6, PCDHB7, PCM1, PCMTD1, PCSK5, PDCD4, PDE10A, PDE3B, PDE4B, PDLIM7, PEX13, PGAP1, PHC2, PHF20L1, PHTF2, PIK3CA, PIK3R1, PIK3R3, PKP4, PLCH1, PLD5, PLEKHA3, PLEKHG1, PLEKHM3, PLPP4, PLXNC1, POU3F1, POU3F2, PPM1A, PPOX, PPP1R3E, PPP1R9A, PPP3CA, PRDM16, PRICKLE1, PRKD1, PRMT2, PROS1, PRSS23, PRUNE2, PTCH1, PTGIS, PTGR3, PTPN21, PTPN5, PTPRO, PTX3, PURG, RAB18, RAB27A, RAB33A, RAP1GDS1, RASA2, RASSF8-AS1, RAX, RBM24, RBMS1, RDM1, REC8, RFX3, RGS20, RIN2, ROBO1, ROBO2, RPH3AL, RPL31, RPS15A, RSPH1, RSPO2, RTN1, RUBCN, RYR3, S1PR3, SALL3 (PMID 26272509)
- SATB1, SCAPER, SCUBE2, SCUBE3, SDC2, SEC24B-AS1, SEMA5A, SENP7, SEPSECS, SERP2, SESTD1, SFRP2, SH3RF1, SHC3, SHISA2, SHISAL1, SIPA1L1, SIX3, SIX6, SLC16A14, SLC25A37, SLC2A12, SLC35E2A, SLC67A2, SLC6A8, SLC9B2, SLITRK4, SMAD2, SMAD9, SMIM11, SMIM17, SMOC1, SMPD1, SNAPC3, SNTB2, SOCS3, SORCS1, SORD, SOSTDC1, SOX1, SOX11, SOX21-AS1, SOX2-OT, SOX3, SOX4, SOX5, SOX6, SP8, SPAG9, SPON1, SPRY1, SREK1IP1, SSBP2, ST6GAL2, ST6GALNAC5, ST8SIA2, STK32A, STOX1, STRN, STX17, SULF1, SYT11, SYT17, SYTL2, TAGLN, TAGLN3, TARDBP, TBC1D30, TBC1D8, TBC1D9, TCAF1, TCAIM, TCIM, TENT5A, TFDP2, THAP2, TIPARP, TLE4, TMED4, TMED7-TICAM2, TMEM106C, TMEM161B-DT, TMEM169, TMEM170B, TMEM178A, TMEM182, TMEM218, TMEM231, TMEM74, TMEM88, TMEM8B, TMSB15A, TMTC1, TMTC2, TMTC4, TMX3, TNC, TOX3, TPBG, TPCN2, TPM1, TPM2, TPT1-AS1, TRIB2, TRIM52-AS1, TRPM3, TSHZ2, TSPOAP1-AS1, TXNIP, UACA, UBE2H, UBE2J1, USP47, USP49, VAPA, VASH1, VCAM1, WDFY3-AS2, WDR27, WNT5B, YPEL1, YPEL2, ZBTB10, ZBTB16, ZBTB20, ZBTB26, ZC3H12B, ZC3H12C, ZC3H6, ZCCHC18, ZDHHC21, ZEB1, ZFHX3, ZFP14, ZFP2, ZFYVE16, ZHX1, ZHX1-C8orf76, ZIC1, ZNF148, ZNF197, ZNF226, ZNF280A, ZNF286A, ZNF287, ZNF37BP, ZNF385B, ZNF385D, ZNF436, ZNF436-AS1 (PMID 26272509)
- ZNF467, ZNF503, ZNF503-AS2, ZNF519, ZNF521, ZNF664, ZNF704, ZNF763, ZNF84, ZNF862, ZNF93, ZSCAN16-AS1, ZSWIM5 (PMID 26272509)
- ACAT2, ACVR2B, ADA2, ADCYAP1, ADH1B, ADI1, AGBL5, AGTR2, AKR1C1, AKR1C2, AMER1, ANK3, ANKRD10, ANKRD35, AP3B2, ARMCX4, ARMH4, ARPIN, ASAH2B, ASNS, ATAD2B, AVEN, B4GALT2, BCL2L14, BHLHE22, BRD10, BRWD1, C8orf82, CACNA2D1, CALHM6, CAPN9, CARD8-AS1, CARS1, CARTPT, CBLN2, CBX5, CCNJ, CCNT1, CD200, CDC25A, CDC42SE2, CDH12, CDK3, CELF1, CELF4, CHAC1, CLASP2, CLRN3, CNR1, CNTRL, CROT, CRYBG3, CYP27C1, CYTH1, DCLK1, DDC, DDX17, DEFA5, DEFB1, DENND11, DHX30, DIO1, DLG3, DOK6, DUSP16, DUSP4, DYNC1LI1, EBF2, EBF3, ECM2, EGLN1, ELAVL2, ENSA, EPC1, EPC2, EPHA3, ESRG, ETV1, FABP1, FABP6, FAIM, FAXC, FBLL1, FBXL3, FCF1, FDFT1, FERMT3, FMC1, FMO5, FNDC3A, FRMD4A, FUS, FUT8-AS1, GABRB3, GAD2, GBE1, GCAT, GCC1, GIGYF1, GJA4, GJB1, GLIDR, GPR22, GREM2, GRIP1, GRM2, GSX1, GTF2IRD2, GUCY1A2, GUSBP3, H1-4, H3C6, HBE1, HBZ, HDGFL3, HDX, HIRA, HLX, HMGB3, HMGCR, HPX, HS3ST5, HS6ST3, HYCC2, ICAM2, IDI1, IL17RB, ING3, INO80D, INSIG1, IRX1, IRX2, ITGB8, KANSL1L, KAT6B, KCTD15, KDM7A, KLF12, KLHL1, KLHL24, KLHL35, KLHL42, KLHL7, KMT5B, LANCL2, LCORL, LIG3, LMNB1, LPL, PLPPR1 (PMID 27188386)
- LRCH1, LRRC8A, MAPK8, MARCHF11, MARCKS, MARK1, MB21D2, MCF2L, MEX3A, MFN2, MIR124-1HG, MIS18A, MPDU1, MRTFA, MTHFD1L, MTTP, MTUS2, MUC20, MUSTN1, MYB, MYO1B, MYOCD, MYT1L, NBN, NCOA2, NDST3, NEFM, NEUROD2, NEUROD6, NKX2-3, NREP, NRN1, NSMAF, NTRK2, ODAD2, OGT, OIP5-AS1, OPCML, OPRK1, PATZ1, PBX2, PCDH17, PCDH18, PCDH9, PCDHB4, PCSK2, PDE1A, PER2, PEX5L, PF4, PFKFB3, PHOX2B, PIP4K2B, PLG, PLPP5, PNISR, POLE4, POU4F2, POU5F1B, PPBP, PPFIA2, PRDM5, PRKACB, PRLR, PRMT8, PRR19, PSTK, PXN-AS1, RALGAPA2, RAPGEF4-AS1, RBBP4, RBM25, RESF1, RGMB, RGS7, RICTOR, RIMS1, RNF150, RPAIN, RPRD1A, RUNDC3A, RUSC1-AS1, SCD, SCG3, SCHIP1, SCML4, SEMA5B, SEMA6D, SEPHS1, SERPINA1, SERPINA7, SGCD, SGIP1, SLC17A6, SLC25A21, SLC35D1, SLC3A1, SLC4A7, SLITRK1, SMAD1, SNCAIP, SOS2, SPIN3, SPX, SQLE, SRRM4, STAG1, STAMBPL1, STAT5B, STEEP1, STK40, STMN4, SYNRG, TAC1, TBC1D24, TEAD2, TET2, TFF1, TFF2, THAP9, THSD7A, TM4SF5, TMEFF2, TMEM163, TMEM267, TMSB15B, TMT1B, TNPO1, TNRC6B, TPD52, TRAF3IP2-AS1, TRBC1, TTN, UNC79, UNK, VLDLR, VXN, WDFY3, WNK3, XKR4, XPO7, ZC4H2, ZMYND11, ZBTB35, ZNF160, ZNF254, ZNF33A, ZNF428, ZNF713, ZSCAN9 (PMID 27188386)
- APLN, CIART, DDIT3 (PMID 32870474)
- FOLR1, NFE2L1, SLC19A1 (PMID 39237058)
- GPR183, NEU1 (PMID 33770205)

Entinostat results in increased expression of protein:
- BBC3, TP53 (PMID 25699604)
- RAD51, WEE1 (PMID 34665271)
- CDH1 (PMID 29845424)
- CDKN1A (PMID 18223691)

Entinostat results in decreased secretion of protein:
- MMP2, MMP9, VEGFA (PMID 20421217)

Entinostat affects the expression of mRNA:
- C21orf58, SNRPN (PMID 26272509)

Entinostat results in decreased expression of protein:
- CDKN1A (PMID 20421217)
- CHEK1 (PMID 34665271)

Entinostat results in increased activity of protein:
- CASP3 (PMID 25068794)

Entinostat results in increased phosphorylation of protein:
- H2AX (PMID 34665271)

Entinostat results in increased acetylation of protein:
- H3-4 (PMID 34665271)

Entinostat results in increased secretion of protein:
- IFNG (PMID 19759901)

Entinostat results in increased expression of protein modified form:
- MAP1LC3B (PMID 20962572)

Entinostat results in increased expression of protein alternative form:
- TP63 (PMID 20043870)

Interactions in context:
- [NOG protein co-treated with entinostat co-treated with dorsomorphin co-treated with 4-(5-benzo(1,3)dioxol-5-yl-4-pyridin-2-yl-1H-imidazol-2-yl)benzamide] results in increased expression of AAK1 mRNA (PMID 27188386)
- [NOG protein co-treated with entinostat co-treated with dorsomorphin co-treated with 4-(5-benzo(1,3)dioxol-5-yl-4-pyridin-2-yl-1H-imidazol-2-yl)benzamide] results in increased expression of AARS1 mRNA (PMID 27188386)
- [NOG protein co-treated with entinostat co-treated with dorsomorphin co-treated with 4-(5-benzo(1,3)dioxol-5-yl-4-pyridin-2-yl-1H-imidazol-2-yl)benzamide] results in increased expression of ABAT mRNA (PMID 27188386)
- [NOG protein co-treated with entinostat co-treated with dorsomorphin co-treated with 4-(5-benzo(1,3)dioxol-5-yl-4-pyridin-2-yl-1H-imidazol-2-yl)benzamide] results in decreased expression of ABCA5 mRNA (PMID 27188386)
- [NOG protein co-treated with entinostat co-treated with dorsomorphin co-treated with 4-(5-benzo(1,3)dioxol-5-yl-4-pyridin-2-yl-1H-imidazol-2-yl)benzamide] results in increased expression of ABCC6P1 mRNA (PMID 27188386)
- [NOG protein co-treated with entinostat co-treated with dorsomorphin co-treated with 4-(5-benzo(1,3)dioxol-5-yl-4-pyridin-2-yl-1H-imidazol-2-yl)benzamide] results in increased expression of ABHD3 mRNA (PMID 27188386)
- [NOG protein co-treated with entinostat co-treated with dorsomorphin co-treated with 4-(5-benzo(1,3)dioxol-5-yl-4-pyridin-2-yl-1H-imidazol-2-yl)benzamide] results in increased expression of ACADSB mRNA (PMID 27188386)
- [NOG protein co-treated with entinostat co-treated with dorsomorphin co-treated with 4-(5-benzo(1,3)dioxol-5-yl-4-pyridin-2-yl-1H-imidazol-2-yl)benzamide] results in increased expression of ACAP1 mRNA (PMID 27188386)
- [NOG protein co-treated with entinostat co-treated with dorsomorphin co-treated with 4-(5-benzo(1,3)dioxol-5-yl-4-pyridin-2-yl-1H-imidazol-2-yl)benzamide] results in increased expression of ACOX1 mRNA (PMID 27188386)
- [NOG protein co-treated with entinostat co-treated with dorsomorphin co-treated with 4-(5-benzo(1,3)dioxol-5-yl-4-pyridin-2-yl-1H-imidazol-2-yl)benzamide] results in increased expression of ACOXL mRNA (PMID 27188386)
- [NOG protein co-treated with entinostat co-treated with dorsomorphin co-treated with 4-(5-benzo(1,3)dioxol-5-yl-4-pyridin-2-yl-1H-imidazol-2-yl)benzamide] results in increased expression of ACP5 mRNA (PMID 27188386)
- [NOG protein co-treated with entinostat co-treated with dorsomorphin co-treated with 4-(5-benzo(1,3)dioxol-5-yl-4-pyridin-2-yl-1H-imidazol-2-yl)benzamide] results in increased expression of ACSL1 mRNA (PMID 27188386)
- [NOG protein co-treated with entinostat co-treated with dorsomorphin co-treated with 4-(5-benzo(1,3)dioxol-5-yl-4-pyridin-2-yl-1H-imidazol-2-yl)benzamide] results in increased expression of ACSM3 mRNA (PMID 27188386)
- [NOG protein co-treated with entinostat co-treated with dorsomorphin co-treated with 4-(5-benzo(1,3)dioxol-5-yl-4-pyridin-2-yl-1H-imidazol-2-yl)benzamide] results in decreased expression of ACTA1 mRNA (PMID 27188386)
- [NOG protein co-treated with entinostat co-treated with dorsomorphin co-treated with 4-(5-benzo(1,3)dioxol-5-yl-4-pyridin-2-yl-1H-imidazol-2-yl)benzamide] results in decreased expression of ACTA2 mRNA (PMID 27188386)
- [NOG protein co-treated with entinostat co-treated with dorsomorphin co-treated with 4-(5-benzo(1,3)dioxol-5-yl-4-pyridin-2-yl-1H-imidazol-2-yl)benzamide] results in decreased expression of ACTC1 mRNA (PMID 27188386)
- [NOG protein co-treated with entinostat co-treated with dorsomorphin co-treated with 4-(5-benzo(1,3)dioxol-5-yl-4-pyridin-2-yl-1H-imidazol-2-yl)benzamide] results in increased expression of ACTL6B mRNA (PMID 27188386)
- [NOG protein co-treated with entinostat co-treated with dorsomorphin co-treated with 4-(5-benzo(1,3)dioxol-5-yl-4-pyridin-2-yl-1H-imidazol-2-yl)benzamide] results in decreased expression of ADAM12 mRNA (PMID 27188386)
- [NOG protein co-treated with entinostat co-treated with dorsomorphin co-treated with 4-(5-benzo(1,3)dioxol-5-yl-4-pyridin-2-yl-1H-imidazol-2-yl)benzamide] results in increased expression of ADAMTS17 mRNA (PMID 27188386)
- [NOG protein co-treated with entinostat co-treated with dorsomorphin co-treated with 4-(5-benzo(1,3)dioxol-5-yl-4-pyridin-2-yl-1H-imidazol-2-yl)benzamide] results in decreased expression of ADAMTS9 mRNA (PMID 27188386)
- [NOG protein co-treated with entinostat co-treated with dorsomorphin co-treated with 4-(5-benzo(1,3)dioxol-5-yl-4-pyridin-2-yl-1H-imidazol-2-yl)benzamide] results in decreased expression of ADCY10P1 mRNA (PMID 27188386)
- [NOG protein co-treated with entinostat co-treated with dorsomorphin co-treated with 4-(5-benzo(1,3)dioxol-5-yl-4-pyridin-2-yl-1H-imidazol-2-yl)benzamide] results in increased expression of ADCY2 mRNA (PMID 27188386)
- [NOG protein co-treated with entinostat co-treated with dorsomorphin co-treated with 4-(5-benzo(1,3)dioxol-5-yl-4-pyridin-2-yl-1H-imidazol-2-yl)benzamide] results in increased expression of ADCYAP1R1 mRNA (PMID 27188386)
- [NOG protein co-treated with entinostat co-treated with dorsomorphin co-treated with 4-(5-benzo(1,3)dioxol-5-yl-4-pyridin-2-yl-1H-imidazol-2-yl)benzamide] results in increased expression of ADGRA2 mRNA (PMID 27188386)
- [NOG protein co-treated with entinostat co-treated with dorsomorphin co-treated with 4-(5-benzo(1,3)dioxol-5-yl-4-pyridin-2-yl-1H-imidazol-2-yl)benzamide] results in increased expression of ADGRE2 mRNA (PMID 27188386)
- [NOG protein co-treated with entinostat co-treated with dorsomorphin co-treated with 4-(5-benzo(1,3)dioxol-5-yl-4-pyridin-2-yl-1H-imidazol-2-yl)benzamide] results in decreased expression of ADGRG1 mRNA (PMID 27188386)
- [NOG protein co-treated with entinostat co-treated with dorsomorphin co-treated with 4-(5-benzo(1,3)dioxol-5-yl-4-pyridin-2-yl-1H-imidazol-2-yl)benzamide] results in increased expression of ADGRG2 mRNA (PMID 27188386)
- [NOG protein co-treated with entinostat co-treated with dorsomorphin co-treated with 4-(5-benzo(1,3)dioxol-5-yl-4-pyridin-2-yl-1H-imidazol-2-yl)benzamide] results in increased expression of ADGRG6 mRNA (PMID 27188386)
- [NOG protein co-treated with entinostat co-treated with dorsomorphin co-treated with 4-(5-benzo(1,3)dioxol-5-yl-4-pyridin-2-yl-1H-imidazol-2-yl)benzamide] results in decreased expression of ADGRL3 mRNA (PMID 27188386)
- [NOG protein co-treated with entinostat co-treated with dorsomorphin co-treated with 4-(5-benzo(1,3)dioxol-5-yl-4-pyridin-2-yl-1H-imidazol-2-yl)benzamide] results in increased expression of ADORA2B mRNA (PMID 27188386)
- [NOG protein co-treated with entinostat co-treated with dorsomorphin co-treated with 4-(5-benzo(1,3)dioxol-5-yl-4-pyridin-2-yl-1H-imidazol-2-yl)benzamide] results in increased expression of ADRA2A mRNA (PMID 27188386)
- [NOG protein co-treated with entinostat co-treated with dorsomorphin co-treated with 4-(5-benzo(1,3)dioxol-5-yl-4-pyridin-2-yl-1H-imidazol-2-yl)benzamide] results in decreased expression of AFDN mRNA (PMID 27188386)
